Reaction: N-(octadecanoyl)-sphing-4-enine + UDP-alpha-D-glucose = N-(-9Z-octadecanoyl)-1- -glucosyl-sphing-4-enine + UDP
Not balanced or not checked.

The same reaction in each source database:
- BiGG: H+ + UDP C9H11N2O12P2 + N-(-9Z-octadecanoyl)-1- -glucosyl-sphing-4-enine = UDPglucose + N-(octadecanoyl)-sphing-4-enine

Names: Ceramide glucosyl transferase

Source identifiers: BiGG UGCG_18_1_18_0
MetaNetX MNXR163208
